Pathway figure: Homocysteine Pathway and B-Vitamin Regulation
Paper: B vitamins and cardiovascular health: mechanisms, clinical evidence, and precision prevention strategies. Ameer Awashra, et al. Nutr Metab (Lond). 2026;23(NA). PMC13312702, F3
Text mining of the figure suggests these Homo sapiens genes: MTHFR, MTR, CBS

Caption: Homocysteine Pathway and B-Vitamin Regulation. The methionine–homocysteine cycle and its dependence on B-vitamins. Folate (B9) and cobalamin (B12) act as cofactors in the remethylation of homocysteine back to methionine, while pyridoxine (B6) is required for transsulfuration of homocysteine to cysteine. Deficiencies in these vitamins impair clearance and lead to hyperhomocysteinemia, which promotes endothelial dysfunction, oxidative stress, and thrombosis, thereby contributing to cardiovascular disease
